Regulon: GlcC regulon
Organism: Rhizobium sp. NGR234
Source: RegPrecise 3
Regulator type: Transcription factor
Regulation mode: activator (repressor)
Size: 3 genes in 3 operons
Method: comparative genomics reconstruction; positions are relative to the first gene's start codon
Biological process: Glycolate utilization
Effector: Glycolate
Regulator family: GntR/Others
Regulator locus tag: NGR_c03890
Regulog: GlcC - Rhizobiales

Regulated operons:
Operon glcC
  Site: AAGTGGACAATCGATTTGACCACTT at -101 (score 5.1)
  glcC (NGR_c03890): Glycolate utilization operon transcriptional activator
Operon lldD
  Site: AAGAGGTCAATTTTTTTGACCTCTT at -202 (score 4.6)
  lldD (NGR_c23940): L-lactate dehydrogenase (EC 1.1.2.3)
Operon mlr6914
  Site: AAGTGGTCAAATCGATTGTCCACTT at -134 (score 6.3)
  mlr6914 (NGR_c03900): uncharacterized conserved membrane protein
